Pathway: lipid IV(A) biosynthesis
Organism: Aromatoleum aromaticum (strain DSM 19018 / LMG 30748 / EbN1) (Azoarcus sp. (strain EbN1))

Class: Glycolipid biosynthesis

Sub-pathway: lipid IV(A) from (3R)-3-hydroxytetradecanoyl-[acyl-carrier-protein] and UDP-N-acetyl-alpha-D-glucosamine
Step 2 of 6: UDP-3-O-acyl-N-acetylglucosamine deacetylase, gene lpxC (AZOSEA07860), UniProt Q5P702, EC 3.5.1.108
  a UDP-3-O-[(3R)-3-hydroxyacyl]-N-acetyl-alpha-D-glucosamine + H2O = a UDP-3-O-[(3R)-3-hydroxyacyl]-alpha-D-glucosamine + acetate [RHEA:67816]
  Cofactors: Zn(2+)
  Function: Catalyzes the hydrolysis of UDP-3-O-myristoyl-N-acetylglucosamine to form UDP-3-O-myristoylglucosamine and acetate, the committed step in lipid A biosynthesis.
  Evidence for the pathway: by sequence model
Step 4 of 6: UDP-2,3-diacylglucosamine hydrolase, gene lpxH (AZOSEA27070), UniProt Q5P1I2, EC 3.6.1.54
  UDP-2-N,3-O-bis[(3R)-3-hydroxytetradecanoyl]-alpha-D-glucosamine + H2O = 2-N,3-O-bis[(3R)-3-hydroxytetradecanoyl]-alpha-D-glucosaminyl 1-phosphate + UMP + 2 H(+) [RHEA:25213]
  Cofactors: Mn(2+)
  Location: Cell inner membrane; Peripheral membrane protein; Cytoplasmic side
  Evidence for the pathway: by sequence model
Step 6 of 6: Tetraacyldisaccharide 4'-kinase, gene lpxK (AZOSEA28810), UniProt Q5P108, EC 2.7.1.130
  a lipid A disaccharide + ATP = a lipid IVA + ADP + H(+) [RHEA:67840]
  Evidence for the pathway: by sequence model
